Curated chemical-gene interactions, Comparative Toxicogenomics Database (part 5 of 11)
Organism: Mus musculus

- [bisphenol A co-treated with Diethylhexyl Phthalate co-treated with diethyl phthalate co-treated with diisononyl phthalate co-treated with di-n-octyl phthalate co-treated with the compound co-treated with butylbenzyl phthalate co-treated with diisodecyl phthalate] results in increased expression of GPER1 mRNA (PMID 37364641)
- [bisphenol A co-treated with Diethylhexyl Phthalate co-treated with diethyl phthalate co-treated with diisononyl phthalate co-treated with di-n-octyl phthalate co-treated with the compound co-treated with butylbenzyl phthalate co-treated with diisodecyl phthalate] results in decreased expression of GPI1 mRNA (PMID 37364641)
- [diethyl phthalate co-treated with Diethylhexyl Phthalate co-treated with diisononyl phthalate co-treated with the compound co-treated with diisobutyl phthalate co-treated with butylbenzyl phthalate] affects the expression of GPR165 mRNA (PMID 39150890)
- [diethyl phthalate co-treated with Diethylhexyl Phthalate co-treated with diisononyl phthalate co-treated with the compound co-treated with diisobutyl phthalate co-treated with butylbenzyl phthalate] affects the expression of GPR3 mRNA (PMID 39150890)
- [diethyl phthalate co-treated with Diethylhexyl Phthalate co-treated with diisononyl phthalate co-treated with the compound co-treated with diisobutyl phthalate co-treated with butylbenzyl phthalate] affects the expression of GPRIN2 mRNA (PMID 39150890)
- [bisphenol A co-treated with Diethylhexyl Phthalate co-treated with the compound co-treated with butylbenzyl phthalate co-treated with diethyl phthalate co-treated with di-n-octyl phthalate co-treated with diisodecyl phthalate co-treated with diisononyl phthalate] results in increased expression of GPT protein (PMID 35739755)
- [the compound co-treated with Nanotubes, Carbon] results in increased expression of GPT protein (PMID 38285958)
- [diethyl phthalate co-treated with the compound co-treated with diisobutyl phthalate co-treated with Diethylhexyl Phthalate co-treated with butylbenzyl phthalate co-treated with diisononyl phthalate] results in increased expression of GPX1 mRNA (PMID 37021957, 39947446)
- [diethyl phthalate co-treated with Diethylhexyl Phthalate co-treated with the compound co-treated with diisononyl phthalate co-treated with diisobutyl phthalate co-treated with butylbenzyl phthalate] results in decreased expression of GPX1 mRNA (PMID 28013214)
- [diethyl phthalate co-treated with Diethylhexyl Phthalate co-treated with diisononyl phthalate co-treated with the compound co-treated with diisobutyl phthalate co-treated with butylbenzyl phthalate] affects the expression of GRAMD1B mRNA (PMID 39150890)
- [diethyl phthalate co-treated with Diethylhexyl Phthalate co-treated with diisononyl phthalate co-treated with the compound co-treated with diisobutyl phthalate co-treated with butylbenzyl phthalate] affects the expression of GREM2 mRNA (PMID 39150890)
- [diethyl phthalate co-treated with the compound co-treated with butylbenzyl phthalate co-treated with diisodecyl phthalate co-treated with bis(2-propylheptyl)phthalate co-treated with bisphenol A co-treated with 3,5,6-trichloro-2-pyridinol co-treated with 3-phenoxybenzoic acid co-treated with Dichlorodiphenyl Dichloroethylene] results in decreased expression of GRIN2B mRNA (PMID 32518293)
- [diethyl phthalate co-treated with the compound co-treated with diisobutyl phthalate co-treated with Diethylhexyl Phthalate co-treated with butylbenzyl phthalate co-treated with diisononyl phthalate] results in decreased expression of GSR mRNA (PMID 39947446)
- [diethyl phthalate co-treated with Diethylhexyl Phthalate co-treated with the compound co-treated with diisononyl phthalate co-treated with diisobutyl phthalate co-treated with butylbenzyl phthalate] results in decreased expression of GSR mRNA (PMID 28013214)
- [diethyl phthalate co-treated with Diethylhexyl Phthalate co-treated with diisononyl phthalate co-treated with the compound co-treated with diisobutyl phthalate co-treated with butylbenzyl phthalate] affects the expression of GSTA3 mRNA (PMID 39150890)
- [Diethylhexyl Phthalate co-treated with the compound co-treated with butylbenzyl phthalate co-treated with 4-nonylphenol co-treated with 4-tert-octylphenol] results in decreased expression of GSTM2 mRNA (PMID 30698749)
- [Diethylhexyl Phthalate co-treated with the compound co-treated with butylbenzyl phthalate co-treated with 4-nonylphenol co-treated with 4-tert-octylphenol] results in decreased expression of GSTM7 mRNA (PMID 30698749)
- [the compound co-treated with Nanotubes, Carbon] results in decreased expression of GSTO1 protein (PMID 34864091)
- AKT activator SC79 inhibits the reaction [the compound results in increased expression of H2AX protein] (PMID 30952838)
- MK 2206 inhibits the reaction [AKT activator SC79 inhibits the reaction [the compound results in increased expression of H2AX protein]] (PMID 30952838)
- [diethyl phthalate co-treated with Diethylhexyl Phthalate co-treated with diisononyl phthalate co-treated with the compound co-treated with diisobutyl phthalate co-treated with butylbenzyl phthalate] affects the expression of H3F3B mRNA (PMID 39150890)
- [diethyl phthalate co-treated with Diethylhexyl Phthalate co-treated with diisononyl phthalate co-treated with the compound co-treated with diisobutyl phthalate co-treated with butylbenzyl phthalate] affects the expression of HADHA mRNA (PMID 39150890)
- [diethyl phthalate co-treated with Diethylhexyl Phthalate co-treated with diisononyl phthalate co-treated with the compound co-treated with diisobutyl phthalate co-treated with butylbenzyl phthalate] affects the expression of HADHB mRNA (PMID 39150890)
- [diethyl phthalate co-treated with Diethylhexyl Phthalate co-treated with diisononyl phthalate co-treated with the compound co-treated with diisobutyl phthalate co-treated with butylbenzyl phthalate] affects the expression of HAS2 mRNA (PMID 39150890)
- [the compound co-treated with Nanotubes, Carbon] results in increased expression of HBB-BS protein (PMID 34864091)
- [diethyl phthalate co-treated with Diethylhexyl Phthalate co-treated with diisononyl phthalate co-treated with the compound co-treated with diisobutyl phthalate co-treated with butylbenzyl phthalate] affects the expression of HCK mRNA (PMID 39150890)
- 3-methyladenine inhibits the reaction [the compound results in decreased expression of HES1 mRNA] (PMID 37277016)
- 3-methyladenine inhibits the reaction [the compound results in decreased expression of HES1 protein] (PMID 37277016)
- NOTCH2 protein alternative form inhibits the reaction [the compound results in decreased expression of HES1 mRNA] (PMID 37277016)
- 3-methyladenine inhibits the reaction [the compound results in decreased expression of HEY2 mRNA] (PMID 37277016)
- 3-methyladenine inhibits the reaction [the compound results in decreased expression of HEY2 protein] (PMID 37277016)
- NOTCH2 protein alternative form inhibits the reaction [the compound results in decreased expression of HEY2 mRNA] (PMID 37277016)
- [Diethylhexyl Phthalate co-treated with the compound co-treated with butylbenzyl phthalate co-treated with 4-nonylphenol co-treated with 4-tert-octylphenol] results in increased expression of HINT1 mRNA (PMID 30698749)
- [bisphenol A co-treated with Diethylhexyl Phthalate co-treated with diethyl phthalate co-treated with diisononyl phthalate co-treated with di-n-octyl phthalate co-treated with the compound co-treated with butylbenzyl phthalate co-treated with diisodecyl phthalate] results in decreased expression of HK1 mRNA (PMID 37364641)
- [diethyl phthalate co-treated with Diethylhexyl Phthalate co-treated with diisononyl phthalate co-treated with the compound co-treated with diisobutyl phthalate co-treated with butylbenzyl phthalate] affects the expression of HMGB2 mRNA (PMID 39150890)
- [bisphenol A co-treated with Diethylhexyl Phthalate co-treated with the compound co-treated with butylbenzyl phthalate co-treated with diethyl phthalate co-treated with di-n-octyl phthalate co-treated with diisodecyl phthalate co-treated with diisononyl phthalate] results in increased expression of HMGCR mRNA (PMID 35739755)
- [diethyl phthalate co-treated with Diethylhexyl Phthalate co-treated with diisononyl phthalate co-treated with the compound co-treated with diisobutyl phthalate co-treated with butylbenzyl phthalate] affects the expression of HMGCS1 mRNA (PMID 39150890)
- [bisphenol A co-treated with Diethylhexyl Phthalate co-treated with diethyl phthalate co-treated with diisononyl phthalate co-treated with di-n-octyl phthalate co-treated with the compound co-treated with butylbenzyl phthalate co-treated with diisodecyl phthalate] results in decreased expression of HMOX1 mRNA (PMID 37364641)
- NFE2L2 protein affects the reaction [the compound results in increased expression of HMOX1 protein] (PMID 30910607)
- Resveratrol inhibits the reaction [the compound results in decreased expression of HMOX1 protein] (PMID 33254669)
- [sulforaphane co-treated with the compound] results in increased expression of HMOX1 protein (PMID 28295950)
- the compound inhibits the reaction [Vitamin A results in increased expression of HOXA1 mRNA] (PMID 23696197, 27532513)
- the compound promotes the reaction [Tretinoin results in increased expression of HOXA1 mRNA] (PMID 27532513)
- [diethyl phthalate co-treated with Diethylhexyl Phthalate co-treated with diisononyl phthalate co-treated with the compound co-treated with diisobutyl phthalate co-treated with butylbenzyl phthalate] results in increased expression of HP mRNA (PMID 39150890)
- [the compound co-treated with Diethylhexyl Phthalate co-treated with butylbenzyl phthalate] results in increased expression of HPGD mRNA (PMID 38995844)
- [the compound co-treated with Diethylhexyl Phthalate co-treated with butylbenzyl phthalate] results in increased expression of HPGD protein (PMID 38995844)
- the compound promotes the reaction [[Ozone co-treated with 4-(N-methyl-N-nitrosamino)-1-(3-pyridyl)-1-butanone] results in increased mutagenesis of HPRT1 gene] (PMID 15613823)
- [Ozone co-treated with the compound] results in increased mutagenesis of HPRT1 gene (PMID 15613823)
- [diethyl phthalate co-treated with Diethylhexyl Phthalate co-treated with diisononyl phthalate co-treated with the compound co-treated with diisobutyl phthalate co-treated with butylbenzyl phthalate] results in decreased expression of HSD17B11 mRNA (PMID 39150890)
- [Nanotubes, Carbon co-treated with the compound] results in decreased expression of HSD17B3 mRNA (PMID 37505531)
- [diethyl phthalate co-treated with Diethylhexyl Phthalate co-treated with the compound co-treated with diisononyl phthalate co-treated with diisobutyl phthalate co-treated with butylbenzyl phthalate] results in decreased expression of HSD3B1 mRNA (PMID 28013214)
- [dimethyl phthalate co-treated with diethyl phthalate co-treated with the compound co-treated with butylbenzyl phthalate co-treated with Diethylhexyl Phthalate] results in increased expression of HSD3B1 mRNA (PMID 35739735)
- [Nanotubes, Carbon co-treated with the compound] affects the expression of HSD3B1 mRNA (PMID 37505531)
- [diethyl phthalate co-treated with Diethylhexyl Phthalate co-treated with diisononyl phthalate co-treated with the compound co-treated with diisobutyl phthalate co-treated with butylbenzyl phthalate] affects the expression of HSDL2 mRNA (PMID 39150890)
- [bisphenol A co-treated with Diethylhexyl Phthalate co-treated with diethyl phthalate co-treated with diisononyl phthalate co-treated with di-n-octyl phthalate co-treated with the compound co-treated with butylbenzyl phthalate co-treated with diisodecyl phthalate] results in increased expression of HSP90B1 mRNA (PMID 37364641)
- 4-phenylbutyric acid inhibits the reaction [the compound results in increased expression of HSPA5 protein] (PMID 26804720)
- [bisphenol A co-treated with Diethylhexyl Phthalate co-treated with diethyl phthalate co-treated with diisononyl phthalate co-treated with di-n-octyl phthalate co-treated with the compound co-treated with butylbenzyl phthalate co-treated with diisodecyl phthalate] results in increased expression of HSPA5 mRNA (PMID 37364641)
- [bisphenol A co-treated with Diethylhexyl Phthalate co-treated with diethyl phthalate co-treated with diisononyl phthalate co-treated with di-n-octyl phthalate co-treated with the compound co-treated with butylbenzyl phthalate co-treated with diisodecyl phthalate] results in increased expression of HSPA5 protein (PMID 37364641)
- [Diethylhexyl Phthalate co-treated with the compound co-treated with butylbenzyl phthalate co-treated with 4-nonylphenol co-treated with 4-tert-octylphenol] results in decreased expression of HSPA8 mRNA (PMID 30698749)
- [diethyl phthalate co-treated with Diethylhexyl Phthalate co-treated with diisononyl phthalate co-treated with the compound co-treated with diisobutyl phthalate co-treated with butylbenzyl phthalate] affects the expression of HSPB8 mRNA (PMID 39150890)
- [diethyl phthalate co-treated with Diethylhexyl Phthalate co-treated with diisononyl phthalate co-treated with the compound co-treated with diisobutyl phthalate co-treated with butylbenzyl phthalate] affects the expression of HSPD1 mRNA (PMID 39150890)
- [diethyl phthalate co-treated with the compound co-treated with butylbenzyl phthalate co-treated with diisodecyl phthalate co-treated with bis(2-propylheptyl)phthalate co-treated with bisphenol A co-treated with 3,5,6-trichloro-2-pyridinol co-treated with 3-phenoxybenzoic acid co-treated with Dichlorodiphenyl Dichloroethylene] affects the expression of HTR1A mRNA (PMID 32518293)
- [diethyl phthalate co-treated with the compound co-treated with butylbenzyl phthalate co-treated with diisodecyl phthalate co-treated with bis(2-propylheptyl)phthalate co-treated with bisphenol A co-treated with 3,5,6-trichloro-2-pyridinol co-treated with 3-phenoxybenzoic acid co-treated with Dichlorodiphenyl Dichloroethylene] results in increased expression of HTR2A mRNA (PMID 32518293)
- [diethyl phthalate co-treated with Diethylhexyl Phthalate co-treated with diisononyl phthalate co-treated with the compound co-treated with diisobutyl phthalate co-treated with butylbenzyl phthalate] affects the expression of HTRA1 mRNA (PMID 39150890)
- [diethyl phthalate co-treated with Diethylhexyl Phthalate co-treated with diisononyl phthalate co-treated with the compound co-treated with diisobutyl phthalate co-treated with butylbenzyl phthalate] affects the expression of IDH3A mRNA (PMID 39150890)
- [diethyl phthalate co-treated with Diethylhexyl Phthalate co-treated with diisononyl phthalate co-treated with the compound co-treated with diisobutyl phthalate co-treated with butylbenzyl phthalate] affects the expression of IDI1-PS1 mRNA (PMID 39150890)
- [diethyl phthalate co-treated with Diethylhexyl Phthalate co-treated with diisononyl phthalate co-treated with the compound co-treated with diisobutyl phthalate co-treated with butylbenzyl phthalate] affects the expression of IER2 mRNA (PMID 39150890)
- [the compound co-treated with Fluorescein-5-isothiocyanate] results in increased secretion of IFNG protein (PMID 29198882)
- [diethyl phthalate co-treated with Diethylhexyl Phthalate co-treated with the compound co-treated with diisobutyl phthalate co-treated with diisononyl phthalate co-treated with butylbenzyl phthalate] affects the expression of and affects the secretion of IFNG protein (PMID 38954831)
- the compound results in decreased expression of and results in decreased phosphorylation of IGF1R protein (PMID 37439711)
- [diethyl phthalate co-treated with Diethylhexyl Phthalate co-treated with the compound co-treated with diisobutyl phthalate co-treated with diisononyl phthalate co-treated with butylbenzyl phthalate] results in decreased secretion of IGFBP2 protein (PMID 38954831)
- [diethyl phthalate co-treated with Diethylhexyl Phthalate co-treated with diisononyl phthalate co-treated with the compound co-treated with diisobutyl phthalate co-treated with butylbenzyl phthalate] affects the expression of IGFBP5 mRNA (PMID 39150890)
- [diethyl phthalate co-treated with Diethylhexyl Phthalate co-treated with the compound co-treated with diisobutyl phthalate co-treated with diisononyl phthalate co-treated with butylbenzyl phthalate] results in decreased secretion of IGFBP6 protein (PMID 38954831)
- [diethyl phthalate co-treated with Diethylhexyl Phthalate co-treated with diisononyl phthalate co-treated with the compound co-treated with diisobutyl phthalate co-treated with butylbenzyl phthalate] affects the expression of IGTP mRNA (PMID 39150890)
- [bisphenol A co-treated with Diethylhexyl Phthalate co-treated with the compound co-treated with butylbenzyl phthalate co-treated with diethyl phthalate co-treated with di-n-octyl phthalate co-treated with diisodecyl phthalate co-treated with diisononyl phthalate] results in decreased expression of IL10 mRNA (PMID 35739755)
- [bisphenol A co-treated with Diethylhexyl Phthalate co-treated with the compound co-treated with butylbenzyl phthalate co-treated with diethyl phthalate co-treated with di-n-octyl phthalate co-treated with diisodecyl phthalate co-treated with diisononyl phthalate] results in decreased expression of IL13 mRNA (PMID 35739755)
- the compound promotes the reaction [OVAL results in increased expression of IL13 protein] (PMID 32446102)
- [diethyl phthalate co-treated with Diethylhexyl Phthalate co-treated with the compound co-treated with diisobutyl phthalate co-treated with diisononyl phthalate co-treated with butylbenzyl phthalate] affects the expression of and affects the secretion of IL13 protein (PMID 38954831)
- Melatonin inhibits the reaction [the compound promotes the reaction [OVAL results in increased expression of IL13 protein]] (PMID 32446102)
- the compound promotes the reaction [OVAL results in increased expression of IL17A protein] (PMID 32446102)
- Melatonin inhibits the reaction [the compound promotes the reaction [OVAL results in increased expression of IL17A protein]] (PMID 32446102)
- alpha-Tocopherol inhibits the reaction [the compound results in increased expression of IL1B protein] (PMID 31712109)
- Curcumin inhibits the reaction [the compound results in increased expression of IL1B protein] (PMID 31712109)
- [diethyl phthalate co-treated with the compound co-treated with diisobutyl phthalate co-treated with Diethylhexyl Phthalate co-treated with butylbenzyl phthalate co-treated with diisononyl phthalate] results in increased expression of IL1B mRNA (PMID 37021957)
- [the compound co-treated with Ovalbumin] results in increased expression of IL1RL1 protein (PMID 38157815)
- olcegepant inhibits the reaction [[the compound co-treated with Ovalbumin] results in increased expression of IL1RL1 protein] (PMID 38157815)
- [the compound co-treated with Ovalbumin] results in increased expression of IL33 protein (PMID 38157815)
- olcegepant inhibits the reaction [[the compound co-treated with Ovalbumin] results in increased expression of IL33 protein] (PMID 38157815)
- [bisphenol A co-treated with Diethylhexyl Phthalate co-treated with the compound co-treated with butylbenzyl phthalate co-treated with diethyl phthalate co-treated with di-n-octyl phthalate co-treated with diisodecyl phthalate co-treated with diisononyl phthalate] results in decreased expression of IL4 mRNA (PMID 35739755)
- [the compound co-treated with Fluorescein-5-isothiocyanate] results in increased secretion of IL4 protein (PMID 29198882)
- the compound promotes the reaction [OVAL results in increased expression of IL4 protein] (PMID 32446102)
- Melatonin inhibits the reaction [the compound promotes the reaction [OVAL results in increased expression of IL4 protein]] (PMID 32446102)
- the compound promotes the reaction [OVAL results in increased expression of IL5 protein] (PMID 32446102)
- Melatonin inhibits the reaction [the compound promotes the reaction [OVAL results in increased expression of IL5 protein]] (PMID 32446102)
- [bisphenol A co-treated with Diethylhexyl Phthalate co-treated with the compound co-treated with butylbenzyl phthalate co-treated with diethyl phthalate co-treated with di-n-octyl phthalate co-treated with diisodecyl phthalate co-treated with diisononyl phthalate] results in increased expression of IL6 mRNA (PMID 35739755)
- [the compound co-treated with Nanotubes, Carbon] results in increased expression of IL6 protein (PMID 38285958)
- ginsenoside Rg1 inhibits the reaction [the compound results in decreased expression of INHA protein] (PMID 33331133)
- [diethyl phthalate co-treated with Diethylhexyl Phthalate co-treated with diisononyl phthalate co-treated with the compound co-treated with diisobutyl phthalate co-treated with butylbenzyl phthalate] affects the expression of INPP5J mRNA (PMID 39150890)
- [the compound co-treated with Diethylhexyl Phthalate co-treated with butylbenzyl phthalate] affects the expression of INTS13 protein (PMID 38995844)
- [diethyl phthalate co-treated with Diethylhexyl Phthalate co-treated with diisononyl phthalate co-treated with the compound co-treated with diisobutyl phthalate co-treated with butylbenzyl phthalate] affects the expression of IRF2BP2 mRNA (PMID 39150890)
- [diethyl phthalate co-treated with Diethylhexyl Phthalate co-treated with diisononyl phthalate co-treated with the compound co-treated with diisobutyl phthalate co-treated with butylbenzyl phthalate] affects the expression of IRGM1 mRNA (PMID 39150890)
- [diethyl phthalate co-treated with Diethylhexyl Phthalate co-treated with diisononyl phthalate co-treated with the compound co-treated with diisobutyl phthalate co-treated with butylbenzyl phthalate] affects the expression of IRGM2 mRNA (PMID 39150890)
- [diethyl phthalate co-treated with Diethylhexyl Phthalate co-treated with diisononyl phthalate co-treated with the compound co-treated with diisobutyl phthalate co-treated with butylbenzyl phthalate] affects the expression of IRGQ mRNA (PMID 39150890)
- [diethyl phthalate co-treated with Diethylhexyl Phthalate co-treated with diisononyl phthalate co-treated with the compound co-treated with diisobutyl phthalate co-treated with butylbenzyl phthalate] affects the expression of ISG15 mRNA (PMID 39150890)
- [diethyl phthalate co-treated with Diethylhexyl Phthalate co-treated with diisononyl phthalate co-treated with the compound co-treated with diisobutyl phthalate co-treated with butylbenzyl phthalate] affects the expression of ITGA11 mRNA (PMID 39150890)
- [diethyl phthalate co-treated with Diethylhexyl Phthalate co-treated with diisononyl phthalate co-treated with the compound co-treated with diisobutyl phthalate co-treated with butylbenzyl phthalate] affects the expression of ITGA2 mRNA (PMID 39150890)
- [diethyl phthalate co-treated with Diethylhexyl Phthalate co-treated with diisononyl phthalate co-treated with the compound co-treated with diisobutyl phthalate co-treated with butylbenzyl phthalate] affects the expression of ITGA7 mRNA (PMID 39150890)
- [diethyl phthalate co-treated with Diethylhexyl Phthalate co-treated with diisononyl phthalate co-treated with the compound co-treated with diisobutyl phthalate co-treated with butylbenzyl phthalate] affects the expression of ITGB3 mRNA (PMID 39150890)
- [diethyl phthalate co-treated with Diethylhexyl Phthalate co-treated with diisononyl phthalate co-treated with the compound co-treated with diisobutyl phthalate co-treated with butylbenzyl phthalate] affects the expression of ITIH5 mRNA (PMID 39150890)
- [diethyl phthalate co-treated with Diethylhexyl Phthalate co-treated with diisononyl phthalate co-treated with the compound co-treated with diisobutyl phthalate co-treated with butylbenzyl phthalate] affects the expression of ITPRIP mRNA (PMID 39150890)
- [Diethylhexyl Phthalate co-treated with the compound co-treated with butylbenzyl phthalate co-treated with 4-nonylphenol co-treated with 4-tert-octylphenol] results in increased expression of IVD mRNA (PMID 30698749)
- 3-methyladenine inhibits the reaction [the compound results in decreased expression of JAG1 mRNA] (PMID 37277016)
- [diethyl phthalate co-treated with Diethylhexyl Phthalate co-treated with diisononyl phthalate co-treated with the compound co-treated with diisobutyl phthalate co-treated with butylbenzyl phthalate] affects the expression of JAG1 mRNA (PMID 39150890)
- 3-methyladenine inhibits the reaction [the compound results in decreased expression of JAG2 mRNA] (PMID 37277016)
- [the compound co-treated with Nanotubes, Carbon] results in increased expression of JAK2 protein (PMID 38285958)
- [diethyl phthalate co-treated with Diethylhexyl Phthalate co-treated with diisononyl phthalate co-treated with the compound co-treated with diisobutyl phthalate co-treated with butylbenzyl phthalate] affects the expression of JUNB mRNA (PMID 39150890)
- [diethyl phthalate co-treated with Diethylhexyl Phthalate co-treated with diisononyl phthalate co-treated with the compound co-treated with diisobutyl phthalate co-treated with butylbenzyl phthalate] affects the expression of KANK4 mRNA (PMID 39150890)
- [diethyl phthalate co-treated with Diethylhexyl Phthalate co-treated with diisononyl phthalate co-treated with the compound co-treated with diisobutyl phthalate co-treated with butylbenzyl phthalate] affects the expression of KBTBD11 mRNA (PMID 39150890)
- [diethyl phthalate co-treated with Diethylhexyl Phthalate co-treated with diisononyl phthalate co-treated with the compound co-treated with diisobutyl phthalate co-treated with butylbenzyl phthalate] affects the expression of KCTD10 mRNA (PMID 39150890)
- [diethyl phthalate co-treated with Diethylhexyl Phthalate co-treated with diisononyl phthalate co-treated with the compound co-treated with diisobutyl phthalate co-treated with butylbenzyl phthalate] affects the expression of KCTD11 mRNA (PMID 39150890)
- [diethyl phthalate co-treated with Diethylhexyl Phthalate co-treated with diisononyl phthalate co-treated with the compound co-treated with diisobutyl phthalate co-treated with butylbenzyl phthalate] affects the expression of KDELR3 mRNA (PMID 39150890)
- [diethyl phthalate co-treated with Diethylhexyl Phthalate co-treated with diisononyl phthalate co-treated with the compound co-treated with diisobutyl phthalate co-treated with butylbenzyl phthalate] affects the expression of KIF5C mRNA (PMID 39150890)
- [diethyl phthalate co-treated with Diethylhexyl Phthalate co-treated with diisononyl phthalate co-treated with the compound co-treated with diisobutyl phthalate co-treated with butylbenzyl phthalate] affects the expression of KLF11 mRNA (PMID 39150890)
- [diethyl phthalate co-treated with Diethylhexyl Phthalate co-treated with diisononyl phthalate co-treated with the compound co-treated with diisobutyl phthalate co-treated with butylbenzyl phthalate] affects the expression of KMT5A mRNA (PMID 39150890)
- [diethyl phthalate co-treated with Diethylhexyl Phthalate co-treated with diisononyl phthalate co-treated with the compound co-treated with diisobutyl phthalate co-treated with butylbenzyl phthalate] affects the expression of KRT18 mRNA (PMID 39150890)
- [diethyl phthalate co-treated with Diethylhexyl Phthalate co-treated with diisononyl phthalate co-treated with the compound co-treated with diisobutyl phthalate co-treated with butylbenzyl phthalate] affects the expression of LAPTM5 mRNA (PMID 39150890)
- [diethyl phthalate co-treated with Diethylhexyl Phthalate co-treated with diisononyl phthalate co-treated with the compound co-treated with diisobutyl phthalate co-treated with butylbenzyl phthalate] affects the expression of LATS2 mRNA (PMID 39150890)
- [diethyl phthalate co-treated with Diethylhexyl Phthalate co-treated with the compound co-treated with diisobutyl phthalate co-treated with diisononyl phthalate co-treated with butylbenzyl phthalate] results in decreased secretion of LCN2 protein (PMID 38954831)

Compound: Dibutyl Phthalate (MeSH D003993)
